KRT83 (Homo sapiens): relations recorded in Comparative Toxicogenomics Database
Gene-to-gene relations here were derived automatically, often by joining two papers through a shared chemical. They need not mean that one gene acts on the other.

KRT83 is affected by Arsenic [PMID 21291286]; CGP 52608 [PMID 28238834]; N(alpha)-methyl-L-tryptophan [PMID 31054353]; Resveratrol [PMID 23557933]; benzo[a]pyrene [PMID 27901495]; bis(2-ethylhexyl) phthalate [PMID 31163220]; butanal [PMID 26079696]; cisplatin [PMID 27392435].
KRT83 is in a complex with RORA.